Organism: Bos taurus
Type: enzyme
General function: Involved in DNA binding

Associated metabolites:
Zinc

Protein: Zinc-finger protein X-linked (gene Zfx, UniProt B5TQW5, BMDBP02298, locus Xq34)